EC 5.1.1.6: threonine racemase

Reaction catalysed:
- L-threonine = D-threonine
Comments:
- Inverts both chiral centers.
Class: Isomerases (EC 5.-.-.-) > Racemases and epimerases (EC 5.1.-.-) > Acting on amino acids and derivatives (EC 5.1.1.-)
Rhea reactions: L-threonine = D-threonine (RHEA:13913)
